EC 2.7.4.13: (deoxy)nucleoside-phosphate kinase (BRENDA)
Reaction: ATP + deoxynucleoside phosphate = ADP + deoxynucleoside diphosphate
Class: Transferases > Transferring phosphorus-containing groups > Phosphotransferases with a phosphate group as acceptor
Synonyms: AK, CK, deoxyadenylate monophosphate kinase, deoxycytidylate monophosphate kinase, deoxyguanylate monophosphate kinase, deoxynucleoside monophosphate kinase, deoxynucleoside-5'-monophosphate kinase, deoxyribonucleoside monophosphate kinase, deoxyribonucleoside monophosphokinase, deoxythymidylate monophosphate kinase, dNMP kinase, GK, kinase (phosphorylating), deoxynucleoside monophosphate, TK
KEGG pathways: Purine metabolism; Pyrimidine metabolism; Thiamine metabolism
MetaCyc pathways: purine deoxyribonucleosides salvage; pyrimidine deoxyribonucleotide phosphorylation; pyrimidine deoxyribonucleotides biosynthesis from CTP; pyrimidine deoxyribonucleotides de novo biosynthesis I; pyrimidine deoxyribonucleotides de novo biosynthesis II; pyrimidine deoxyribonucleotides de novo biosynthesis III; pyrimidine deoxyribonucleotides de novo biosynthesis IV; superpathway of pyrimidine deoxyribonucleotides de novo biosynthesis (E. coli); thiamine diphosphate biosynthesis I (E. coli); thiamine diphosphate biosynthesis II (Bacillus); thiamine diphosphate salvage I; thiamine diphosphate salvage II
BRENDA pathways: purine metabolism; pyrimidine metabolism; vitamin B1 metabolism

Allen, J.R.; Lasser, G.W.; Goldman, D.A.; Booth, J.W.; Mathews, C.K. T4 phage deoxyribonucleotide-synthesizing enzyme complex. Further studies on enzyme composition and regulation (1983), J. Biol. Chem., 258, 5746-5753.
Organisms: no activity in Escherichia coli, Tequatrovirus T4
Protein: from infected Escherichia coli cells; maturation defective phage mutant T4amBL292, phage-coded activity which is a component of T4 dNTP-synthezising enzyme complex [Tequatrovirus T4]
Natural substrates and products: ATP + deoxynucleoside phosphate -> ADP + deoxynucleoside diphosphate (enzyme induced during viral infection) [Tequatrovirus T4]
Substrates and products: ATP + dAMP -> ADP + dADP [Tequatrovirus T4]
Molecular weight: 22000 Da [Tequatrovirus T4]

Bessman, M.J.; Herriott, S.T.; Van Bibber Orr, M.J. The enzymology of virus-infected bacteria. VI. Purification and properties of the deoxynucleotide kinase induced by bacteriophage T5 (1965), J. Biol. Chem., 240, 439-445.
Organisms: no activity in Escherichia coli, Tequintavirus T5
Protein: from infected Escherichia coli cells [Tequintavirus T5]
Natural substrates and products: ATP + deoxynucleoside phosphate <=> ADP + deoxynucleoside diphosphate (enzyme induced during viral infection) [Tequintavirus T5]
Substrates and products: ATP + 5-bromo-dUMP <=> ADP + 5-bromo-dUDP (phosphorylated at 45% the rate of dAMP) [Tequintavirus T5]; ATP + dAMP <=> ADP + dADP (dAMP is the best acceptor substrate) [Tequintavirus T5]; ATP + dAMP <=> ADP + dADP (dATP can replace ATP with less efficiency) [Tequintavirus T5]; ATP + dCMP <=> ADP + dCDP (phosphorylated at 30% the rate of dAMP, dATP can replace ATP) [Tequintavirus T5]; ATP + dGMP <=> ADP + dGDP (dATP can replace ATP) [Tequintavirus T5]; ATP + dGMP <=> ADP + dGDP (phosphorylated at 65% the rate of dAMP) [Tequintavirus T5]; ATP + dTMP <=> ADP + dTDP (dATP can replace ATP with less efficiency) [Tequintavirus T5]; ATP + dTMP <=> ADP + dTDP (phosphorylated at 70% the rate of dAMP) [Tequintavirus T5]; ATP + dUMP -> ADP + dUDP [Tequintavirus T5]; very poor acceptor substrates are AMP, CMP or dUMP [Tequintavirus T5]; no acceptor substrates are dIMP, deoxyxanthylate, 5-hydroxymethyldeoxycytidylate, UMP, GMP, 5-bromo-dUMP, 5-methyl-dCMP or deoxythymidine [Tequintavirus T5]; no donor substrates are UTP, GTP, CTP, dTTP, dGTP or dCTP [Tequintavirus T5]
Metals and ions: Co2+ (requirement, can replace Mg2+) [Tequintavirus T5]; Fe2+ (activation, less effective than Mg2+, Co2+, Mn2+) [Tequintavirus T5]; Mg2+ (requirement, can replace Co2+) [Tequintavirus T5]; Mn2+ (requirement, can replace Co2+ or Mg2+) [Tequintavirus T5]; no activation by Ba2+, Ca2+, Cd2+, Cr3+, Cu2+, Fe3+, Hg2+, Ni2+, Zn2+ [Tequintavirus T5]
Inhibitors (-): dAMP (competitive, dTMP as substrate) [Tequintavirus T5]; dCMP (competitive, dTMP as substrate) [Tequintavirus T5]; dGMP (competitive, dTMP as substrate) [Tequintavirus T5]
Ki: 0.032 mM for dCMP (dTMP as substrate, pH 7.6, 37°C) [Tequintavirus T5]; 0.15 mM for dAMP (dTMP as substrate, pH 7.6, 37°C) [Tequintavirus T5]; 0.15 mM for dGMP (dTMP as substrate, pH 7.6, 37°C) [Tequintavirus T5]
KM: 0.034 mM for dCMP (pH 7.5, 37°C) [Tequintavirus T5]; 0.173 mM for dTMP (pH 7.5, 37°C) [Tequintavirus T5]; 0.22 mM for dAMP (pH 7.5, 37°C) [Tequintavirus T5]; 0.22 mM for dGMP (pH 7.5, 37°C) [Tequintavirus T5]; 0.36 mM for ATP (pH 7.5, 37°C) [Tequintavirus T5]; 2.8 mM for dUMP (pH 7.5, 37°C) [Tequintavirus T5]
Specific activity: 14.7 µmol/min/mg (purified enzyme) [Tequintavirus T5]
pH optimum: 7 [Tequintavirus T5]; 7.6 (substrate dTMP) [Tequintavirus T5]
pH range: 6.2-9 (about 80% of maximal activity at pH 6.2 and about 65% of maximal activity at pH 9 with substrate dGMP) [Tequintavirus T5]; 6.2-9.4 (about 65% of maximal activity at pH 6.2 and about 70% of maximal activity at pH 9.4 with substrate dAMP) [Tequintavirus T5]; 6.3-9 (at pH 6.3: about 70% of maximal activity with substrate dTMP, about 85% of maximal activity with substrate dCMP, at pH 9.0: about 50% of maximal activity with substrate dTMP, 65% of maximal activity with substrate dCMP) [Tequintavirus T5]
Temperature optimum: 37 °C (assay at) [Tequintavirus T5]
Storage: 0°C, 25% loss of activity per day in crude cell extract [Tequintavirus T5]; 4°C, several months, ionic strength 0.1 or above [Tequintavirus T5]
Purification: 500fold [Tequintavirus T5]

Mikoulinskaia, G.V.; Gubanov, S.I.; Zimin, A.A.; Kolesnikov, I.V.; Feofanov, S.A.; Miroshnikov, A.I. Purification and characterization of the deoxynucleoside monophosphate kinase of bacteriophage T5 (2003), Protein Expr. Purif., 27, 195-201.
Organisms: no activity in Escherichia coli, Tequintavirus T5
Protein: from infected Escherichia coli cells; mutant T5amH128a [Tequintavirus T5]
Natural substrates and products: ATP + deoxynucleoside phosphate <=> ADP + deoxynucleoside diphosphate (enzyme induced during viral infection) [Tequintavirus T5]
Substrates and products: ATP + dAMP <=> ADP + dADP (dAMP is the best acceptor substrate) [Tequintavirus T5]; ATP + dCMP <=> ADP + dCDP (phosphorylated at 36% the rate of dAMP) [Tequintavirus T5]; ATP + dGMP <=> ADP + dGDP (phosphorylated at 65% the rate of dAMP) [Tequintavirus T5]; ATP + dTMP <=> ADP + dTDP (phosphorylated at 70% the rate of dAMP) [Tequintavirus T5]
Specific activity: 166.8 µmol/min/mg (purified enzyme, substrate dTMP) [Tequintavirus T5]; 232 µmol/min/mg (purified enzyme, substrate dAMP) [Tequintavirus T5]
Subunits: monomer (1 * 29000, SDS-PAGE) [Tequintavirus T5]
Molecular weight: 29000 Da (1 * 29000, SDS-PAGE) [Tequintavirus T5]; 29140 Da (analytical equilibrium ultracentrifugation) [Tequintavirus T5]
pH optimum: 7-7.5 [Tequintavirus T5]
pH range: active over a broad range [Tequintavirus T5]
pI: 4.2 (determined under partially denaturing condiions) [Tequintavirus T5]
Thermal stability: 37 °C (60 min, stable) [Tequintavirus T5]; 42 °C (10% loss of activity after 30 min) [Tequintavirus T5]; 47 °C (50% loss of activity after 30 min) [Tequintavirus T5]; 52 °C (rapid inactivation, t1/2: 5 min) [Tequintavirus T5]
Storage: -20°C, purified enzyme, 15% glycerol, only loss of a small part of activity after 6 months [Tequintavirus T5]
Purification: 1190fold to homogeneity [Tequintavirus T5]

Bao, J.; Ryu, D.D. Cloning of deoxynucleoside monophosphate kinase genes and biosynthesis of deoxynucleoside diphosphates (2006), Biotechnol. Bioeng., 93, 572-580.
Organisms: Saccharomyces cerevisiae
Protein: ATCC 2610
Natural substrates and products: ATP + deoxynucleoside monophosphate <=> ADP + deoxynucleoside diphosphate (key step in de novo DNA precursor biosynthesis)
Substrates and products: ATP + dAMP <=> ADP + dADP; ATP + dCMP <=> ADP + dCDP; ATP + dGMP <=> ADP + dGDP; ATP + dTMP <=> ADP + dTDP
Metals and ions: Mg2+ (dAMP reacts only with ATP after ATP forms the bivalent metal-ion complex MgATP2-, Mg2+ orients and directs ATP and dAMP to the corresponding active sites); Mg2+ (dCMP reacts only with ATP after ATP forms the bivalent metal-ion complex MgATP2-, Mg2+ orients and directs ATP and dCMP to the corresponding active sites); Mg2+ (dGMP reacts only with ATP after ATP forms the bivalent metal-ion complex MgATP2-, Mg2+ orients and directs ATP and dGMP to the corresponding active sites); Mg2+ (dTMP reacts only with ATP after ATP forms the bivalent metal-ion complex MgATP2-, Mg2+ orients and directs ATP and dTMP to the corresponding active sites)
KM: 0.11 mM for ATP (at 30°C, pH 8.0 and saturating Mg2+ and K+ concentrations); 0.28 mM for ATP (at 30°C, pH 8.0 and saturating Mg2+ and K+ concentrations); 0.33 mM for dGMP (at 30°C, pH 8.0 and saturating Mg2+ and K+ concentrations); 0.48 mM for ATP (at 30°C, pH 8.0 and saturating Mg2+ and K+ concentrations); 0.53 mM for dCMP (at 30°C, pH 8.0 and saturating Mg2+ and K+ concentrations); 0.67 mM for ATP (at 30°C, pH 8.0 and saturating Mg2+ and K+ concentrations); 0.89 mM for dTMP (at 30°C, pH 8.0 and saturating Mg2+ and K+ concentrations); 1.1 mM for dAMP (at 30°C, pH 8.0 and saturating Mg2+ and K+ concentrations)
Specific activity: 20 µmol/min/mg; 30 µmol/min/mg; 80 µmol/min/mg; 100 µmol/min/mg
Molecular weight: 20640 Da (calculated from amino acid sequence); 22930 Da (calculated from amino acid sequence); 24260 Da (calculated from amino acid sequence); 24690 Da (calculated from amino acid sequence)
pH optimum: between pH 7-8; 8
Cloning: expression in Escherichia coli strain BL21 (DE3); expression in Escherichia coli strain BL21 (DE3), CK expression at 37°C forms insoluble inclusion bodoes, therefore expression was performed at 25°C
Names used: AK; CK; deoxyadenylate monophosphate kinase; deoxycytidylate monophosphate kinase; deoxyguanylate monophosphate kinase; deoxynucleoside monophosphate kinase; deoxythymidylate monophosphate kinase; dNMP kinase; GK; TK

Mikoulinskaia, G.V.; Zimin, A.A.; Feofanov, S.A.; Miroshnikov, A.I. Identification, cloning, and expression of bacteriophage T5 dnk gene encoding a broad specificity deoxyribonucleoside monophosphate kinase (EC 2.7.4.13) (2004), Protein Expr. Purif., 33, 166-175.
Organisms: Tequintavirus T5
Protein: dnk (Q6QGP4)
Natural substrates and products: ATP + deoxynucleoside monophosphate -> ADP + deoxynucleoside diphosphate (key step in de novo DNA precursor biosynthesis)
Substrates and products: ATP + dAMP -> ADP + dADP; ATP + dCMP -> ADP + dCDP; ATP + dGMP -> ADP + dGDP; ATP + dTMP -> ADP + dTDP
Specific activity: 29 µmol/min/mg (recombinant protein in sonicated cell exctracts, with dGMP as substrate); 36 µmol/min/mg (recombinant protein after Toyopearl 650 M flow-through, with dGMP as substrate); 40 µmol/min/mg (recombinant protein after ammonium sulphate precipitation, with dGMP as substrate); 84.2 µmol/min/mg (homogeneous recombinant enzyme with dCMP as substrate); 153.6 µmol/min/mg (homogeneous recombinant enzyme with dGMP as substrate); 155 µmol/min/mg (affinity chromatography eluant of the recombinant protein, with dGMP as substrate); 155 µmol/min/mg (ion-exchange chromatography MonoQ eluant of the recombinant protein, with dGMP as substrate); 166.8 µmol/min/mg (homogeneous recombinant enzyme with dTMP as substrate); 232 µmol/min/mg (homogeneous recombinant enzyme with dAMP as substrate)
Molecular weight: 28670 Da (calculated from nucleotid sequence); 29140 Da (SDS-PAGE)
Cloning: expression in Escherichia coli
Purification: two alternative methods, the first involves ion-exchange chromatography on Mono Q, the second involves affinity chromatography on Toyopearl AF-Red, the protein is purified 5.34fold in both cases
Names used: deoxyribonucleoside monophosphate kinase; dNMP kinase

Mikoulinskaia, G.; Taran, S.; Skoblov, Y.; Feofanov, S. The study of the bacteriophage T5 deoxynucleoside monophosphate kinase active site by site-directed mutagenesis (2013), Russ. J. Bioorg. Chem., 39, 607-618.
Organisms: Tequintavirus T5
Protein: dnk (Q6QGP4) (gene dnk)
Natural substrates and products: ATP + dAMP -> ADP + dADP; ATP + dCMP -> ADP + dCDP; ATP + dGMP -> ADP + dGDP; ATP + dTMP -> ADP + dTDP
Substrates and products: ATP + dAMP -> ADP + dADP (best substrate dAMP, wild-type enzyme); ATP + dCMP -> ADP + dCDP (35.2% of the activity with dAMP, wild-type enzyme); ATP + dGMP -> ADP + dGDP (49.9% of the activity with dAMP, wild-type enzyme); ATP + dTMP -> ADP + dTDP (56.4% of the activity with dAMP, wild-type enzyme); substrate specificities of wild-type and mutant enzymes, structure-function analysis, overview
Cofactors: ATP
Metals and ions: Mg2+ (required)
Specific activity: specific activties of wild-type enzyme and enzyme mutants with different dNMP acceptor substrates, overview; 25.78 µmol/min/mg (pH 7.5, 37°C, recombinant wild-type enzyme, substrate dCMP); 36.54 µmol/min/mg (pH 7.5, 37°C, recombinant wild-type enzyme, substrate dGMP); 41.24 µmol/min/mg (pH 7.5, 37°C, recombinant wild-type enzyme, substrate dTMP); 73.17 µmol/min/mg (pH 7.5, 37°C, recombinant wild-type enzyme, substrate dAMP)
Function: essential catalytic site residue, active site modelling, overview. The charged amino acid residues of the NMP binding domain and the presence of an OH-group at position 17 are important for the catalytic activity. Arginine residues at positions 130 and 172 are involved in the binding to the donor gamma-phosphoryl and acceptor alpha-phosphoryl groups, as well as the aspartic acid residue at position 16 of the ATP-binding site (P-loop), in the binding to some acceptors, first of all dTMP. The NMPK-P loop, or a glycine enriched loop, forms an anion hole interacting with donor phosphoryl groups. It contains a GX1X2X3X4GKX5T(S) consensus called the Walker A motif
Variants: D16N (site-directed mutagenesis of the P loop-related residue, the mutant shows reduced activity and altered substrate specificity compared to the wild-type enzyme); D170N (site-directed mutagenesis of the core residue, almost inactive mutant); E176Q (site-directed mutagenesis of the core residue, almost inactive mutant); G137A (site-directed mutagenesis of the dNMP-binding residue, the mutant shows highly reduced activity and altered substrate specificity compared to the wild-type enzyme); K131E (site-directed mutagenesis, of the dNMP-binding residue, the mutant shows slightly increased activity and altered substrate specificity compared to the wild-type enzyme); all enzyme mutants but T17S show an increased pH optimum compared to the wild-type enzyme; Q134A (site-directed mutagenesis of the dNMP-binding residue, the mutant shows reduced activity and altered substrate specificity compared to the wild-type enzyme); R130K (site-directed mutagenesis of the dNMP-binding residue, almost inactive mutant); R172I (site-directed mutagenesis of the core residue, almost inactive mutant); S13A (site-directed mutagenesis of the P loop-related residue, the mutant shows reduced activity and altered substrate specificity compared to the wild-type enzyme); T138A (site-directed mutagenesis of the dNMP-binding residue, the mutant shows reduced activity and altered substrate specificity compared to the wild-type enzyme); T17N (site-directed mutagenesis of the P loop-related residue, the mutant shows highly reduced activity and altered substrate specificity compared to the wild-type enzyme); T17S (site-directed mutagenesis, of the P loop-related residue, the mutant shows reduced activity compared to the wild-type enzyme); W150A (site-directed mutagenesis of the core residue); W150F (site-directed mutagenesis of the conserved residue, the mutant shows unaltered activity compared to the wild-type enzyme)
Subunits: monomer
pH optimum: 7 (wild-type enzyme and mutant T17S); 7.5-8.5 (all enzyme mutants but T17S)
Temperature optimum: 25 °C (assay at)
Cloning: gene dnk, recombinant expression of wild-type and mutant enzymes in Escherichia coli strains BL21(DE3) and XL10Gold
Purification: recombinant wild-type and mutant enzymes from Escherichia coli strain BL21(DE3) by anion exchange and affinity chromatography
Names used: deoxyribonucleoside monophosphate kinase; dNMPK; T5 bacteriophage dNMPK